Drug: Pirodavir (USAN/INN)
KEGG drug D05506

Properties:
  Formula: C21H27N3O3
  Exact mass: 369.2052
  Mol weight: 369.46

Efficacy:
  Antiviral

Cross-references:
  CAS: 124436-59-5
  PubChem: 47207175
  PDB-CCD: J77[PDBj]
  LigandBox: D05506
